Organism: Solidesulfovibrio magneticus (strain ATCC 700980 / DSM 13731 / RS-1) (Desulfovibrio magneticus)

Sub-pathway: isopentenyl diphosphate from 1-deoxy-D-xylulose 5-phosphate
Step 2 of 6: Bifunctional enzyme IspD/IspF, gene ispDF (DMR_23150), UniProt C4XSW4, EC 2.7.7.60, 4.6.1.12
  2-C-methyl-D-erythritol 4-phosphate + CTP + H(+) = 4-CDP-2-C-methyl-D-erythritol + diphosphate [RHEA:13429]
  4-CDP-2-C-methyl-D-erythritol 2-phosphate = 2-C-methyl-D-erythritol 2,4-cyclic diphosphate + CMP [RHEA:23864]
  Cofactors: a divalent metal cation
  Evidence for the pathway: by sequence model
Step 3 of 6: 4-diphosphocytidyl-2-C-methyl-D-erythritol kinase, gene ispE (DMR_29420), UniProt C4XHQ9, EC 2.7.1.148
  4-CDP-2-C-methyl-D-erythritol + ATP = 4-CDP-2-C-methyl-D-erythritol 2-phosphate + ADP + H(+) [RHEA:18437]
  Function: Catalyzes the phosphorylation of the position 2 hydroxy group of 4-diphosphocytidyl-2C-methyl-D-erythritol.
  Evidence for the pathway: by sequence model
Step 4 of 6: Bifunctional enzyme IspD/IspF, gene ispDF (DMR_23150), UniProt C4XSW4, EC 2.7.7.60, 4.6.1.12
  2-C-methyl-D-erythritol 4-phosphate + CTP + H(+) = 4-CDP-2-C-methyl-D-erythritol + diphosphate [RHEA:13429]
  4-CDP-2-C-methyl-D-erythritol 2-phosphate = 2-C-methyl-D-erythritol 2,4-cyclic diphosphate + CMP [RHEA:23864]
  Cofactors: a divalent metal cation
  Evidence for the pathway: by sequence model
Step 6 of 6: 4-hydroxy-3-methylbut-2-enyl diphosphate reductase, gene ispH (DMR_26630), UniProt C4XUD2, EC 1.17.7.4
  isopentenyl diphosphate + 2 oxidized [2Fe-2S]-[ferredoxin] + H2O = (2E)-4-hydroxy-3-methylbut-2-enyl diphosphate + 2 reduced [2Fe-2S]-[ferredoxin] + 2 H(+) [RHEA:24488]
  dimethylallyl diphosphate + 2 oxidized [2Fe-2S]-[ferredoxin] + H2O = (2E)-4-hydroxy-3-methylbut-2-enyl diphosphate + 2 reduced [2Fe-2S]-[ferredoxin] + 2 H(+) [RHEA:24825]
  Cofactors: [4Fe-4S] cluster
  Evidence for the pathway: by sequence model

Pathway: isopentenyl diphosphate biosynthesis via DXP pathway (isoprenoid biosynthesis) in Solidesulfovibrio magneticus (strain ATCC 700980 / DSM 13731 / RS-1) (Desulfovibrio magneticus).
